Biotransformation rule bt0068: N-substituted Urea derivative -> Carbamate + primary Amine (EAWAG-BBD)

N,N-disubstituted Urea derivative -> N-substituted Carbamate + primary Amine
Aerobic Likelihood: Neutral
EAWAG-BBD Reaction(s):
- Benomyl (CCCCNC(=O)n1c(NC(=O)OC)nc2ccccc12) + H2O => N-Butylcarbamate (CCCCNC([O-])=O) + Carbendazim (COC(=O)Nc1nc2ccccc2[nH]1); catalysed by no enzyme named; reference: Fuchs A, de Vries FW. Antonie Van Leeuwenhoek (1978) 44(3-4): 283-92.
- (3,5-Dichlorophenylurea)acetate ([O-]C(=O)CNC(=O)Nc1cc(Cl)cc(Cl)c1) + OH- => 3,5-Dichloroaniline + N-Carboxyglycine ([O-]C(=O)CNC([O-])=O); catalysed by (3,5-dichlorophenylurea)acetate amidohydrolase (EC 3.5.1.-); reference: Athiel P, Alfizar, Mercadier C, Vega D, Bastide J, Davet P, Brunel B, Cleyet-Marel JC. Appl Environ Microbiol (1995) 61(9): 3216-20.
- Didemethylisoproturon (CC(C)c1ccc(NC(N)=O)cc1) + H2O => 4-Isopropylaniline (CC(C)c1ccc(N)cc1) + Carbamate (NC([O-])=O); catalysed by didemethylisoproturon amidohydrolase (EC 3.5.1.-); reference: Perrin-Ganier C, Schiavon F, Morel JL, Schiavon M. Chemosphere (2001) 44(4): 887-92.
- 4'-(2-Hydroxyisopropyl)phenylurea (CC(C)(O)c1ccc(NC(N)=O)cc1) + H2O => 4'-(2-Hydroxyisopropyl)phenylaniline (CC(C)(O)c1ccc(N)cc1) + Carbamate (NC([O-])=O); catalysed by 4'-(2-hydroxyisopropyl)phenylurea amidohydrolase (EC 3.5.1.-); reference: Perrin-Ganier C, Schiavon F, Morel JL, Schiavon M. Chemosphere (2001) 44(4): 887-92.
- Iprodione (CC(C)NC(=O)N1CC(=O)N(C1=O)c1cc(Cl)cc(Cl)c1) + OH- => 3,5-Dichlorophenylcarboximide (Clc1cc(Cl)cc(c1)N1C(=O)CNC1=O) + N-Isopropylcarbamate (CC(C)NC([O-])=O); catalysed by iprodione amidohydrolase (EC 3.5.1.-); reference: Athiel P, Alfizar, Mercadier C, Vega D, Bastide J, Davet P, Brunel B, Cleyet-Marel JC. Appl Environ Microbiol (1995) 61(9): 3216-20.
Comments:
Rule will only act on linear urea derivatives and will cleave between the carbonyl and the nitrogen with the most positive partial charge.
Similarities:
bt0027: primary Amide --> Carboxylate
bt0067: secondary Amide --> Carboxylate + primary Amine
bt0243: N-substituted Amide --> Amide + Aldehyde or Ketone
bt0318: Carbamyl --> Amine + Carbonate
bt0402: cyclic Urea derivative --> 1-Aminocarbamate derivative
bt0430: tertiary Amide --> Carboxylate + secondary Amine
Enzymes whose known reactions match this rule in silico (enviLink):  (EC 1.14.13.-); didemethylisoproturon amidohydrolase (EC 3.5.1.-); ureidoacrylate amidohydrolase (EC 3.5.1.110); 1-carboxybiuret hydrolase (EC 3.5.1.131); citrullinase (EC 3.5.1.20); N-carbamoylputrescine amidase (EC 3.5.1.53); N-carbamoylsarcosine amidase (EC 3.5.1.59); beta-ureidopropionase (EC 3.5.1.6); ureidosuccinase (EC 3.5.1.7); biuret amidohydrolase (EC 3.5.1.84);  (EC 3.5.3.-); methylenediurea deaminase (EC 3.5.3.21); allantoate deiminase (EC 3.5.3.9).